Possible Homo sapiens genes, matched automatically to the figure's text: PPARGC1A, COX6B1, COX6A1, COX4I1, COX10, PRKACG, COX6A2, COX8A, COX5A, COX7A1, COX5B, ADCY10, COX17, PRKAR1B, COX11, PRKAR1A, COX7B, NRF1, PRKACA, COX4I2, COX8C, COX7B2, PRKACB, COX6B2, PRKAR2B, PRKAR2A, COX7A2, COX15

Caption: In normal mitochondria, the pace of electron (e−) flow through the respiratory chain complexes (I–IV) is finely regulated by the activity of complex IV (COX), which in turn is modulated by phosphorylation of its subunits (P, COX phospho-residues) by mitochondrial PKA. This regulation responds to the CO2 produced by the Krebs cycle through mitochondrial sAC. Electron flow is linked to ROS production (e.g. superoxide, O2.) and ATP synthesis, which in turn may affect the cellular AMP/ATP ratio. These, and other putative factors (indicated by ?), have signalling functions on the regulation of nuclear genes involved in mitochondrial biogenesis, such as PGC1α and NRF1. In COX deficient mitochondria with decreased electron flow, Krebs cycle activity is dampened and CO2 production reduced, resulting in hypophosphorylation of COX, increased ROS production and increased signalling for compensatory mitochondrial biogenesis through the PGC1α–NRF1 axis. Over-expression of mt-sAC in COX deficient cells increases COX phosphorylation by the sAC–cAMP–PKA pathway, thereby increasing electron flow and normalizing the signalling for OXPHOS biogenesis.
Paper: Modulation of mitochondrial protein phosphorylation by soluble adenylyl cyclase ameliorates cytochrome oxidase defects. Rebeca Acin-Perez, et al. EMBO Mol Med. 2009 Nov;1(8-9):392-406. PMC2814779, F8
Pathway figure: Mitochondrial protein phosphorylation by soluble adenylyl cyclase ameliorates cytochrome oxidase defects
